Organism: Syntrophobacter fumaroxidans (strain DSM 10017 / MPOB)

Sub-pathway: sulfite from sulfate
Step 1 of 3: Sulfate adenylyltransferase, gene sat (Sfum_1046), UniProt A0LH38, EC 2.7.7.4
  sulfate + ATP + H(+) = adenosine 5'-phosphosulfate + diphosphate [RHEA:18133]
  Evidence for the pathway: by sequence model

Pathway: hydrogen sulfide biosynthesis (sulfur metabolism) in Syntrophobacter fumaroxidans (strain DSM 10017 / MPOB).
